Pathway figure: Contribution of the cardiomyocyte to tissue inflammation in cardiomyopathies
Paper: The contribution of the cardiomyocyte to tissue inflammation in cardiomyopathies. Van Kim Ninh, et al. Curr Opin Physiol. ;19:129-134. PMC8730355, F1
Possible Homo sapiens genes, matched automatically to the figure's text: CCR2, CXCL1, CGAS

Caption: Inflammatory cascade initiated by cardiomyocytes in pressure overload (TAC) induced injury - the role of the cardiomyocyte as a major initiator of inflammation may be of paramount importance in the development of heart failure. During the acute phase (1–3 days post-TAC), cardiomyocytes express cytokines such as MCP1 and CXCL1 in response to CaMKII-mediated NFkB activation. Likewise, the presence of cytosolic DNA may activate the cGAS/STING pathway to induce type I interferon expression []. Cardiomyocyte-generated chemokines and other cytokines may be released into the circulation to mediate, feedback in a juxtacrine or autocrine manner, recruitment of monocytes and neutrophils, and locally activate tissue resident macrophages and endothelial cells []. Bajpai et al. demonstrated that distinct subsets of tissue-resident cardiac macrophages are crucial in the extravasation of bone-marrow derived neutrophils and monocytes after injury [,]. At approximately seven days post-TAC, cardiomyocyte-specific inflammatory processes mediate a significant influx of CCR2+ monocyte-derived macrophages into the myocardium []. The progression to adverse remodeling and heart failure, characterized by excess fibrosis and hypertrophy, requires infiltration of CCR2+ monocyte-derived macrophages, which replace the resident macrophage population; these results validate the widespread appreciation for the role of CCR2+ monocytes in TAC induced heart failure []. TAC-induced adverse remodeling and heart failure has also been shown by Wang et al. to require neutrophil infiltration, and neutrophil depletion reduces the absolute number of recruited monocytes []. Since infiltrated neutrophils appear earlier than recruited CCR2+ monocytes, it is possible that resident macrophages and infiltrated neutrophils synergistically recruit circulating CCR2+ monocyte-derived macrophages; disruption of any of these processes prevents downstream responses that lead to adverse remodeling.
